hypothetical protein (PA2590)

Organism: Pseudomonas aeruginosa PAO1
Location: Outer Membrane
General function: transport, cell surface receptor signaling pathway
Specific function: transporter activity, receptor activity, signaling receptor activity